SynGO synapse annotation of Hnrnpab
GO-CAM causal activity model. Organism: Mus musculus.
Rationale: Immunogold localization of CBF-A (CArG-binding factor-A, gene:HNRNPAB) in EM sections of the hippocampal regions shows gold particles on both sides of excitatory synpases identified by prominent PSDs (Fig. 4E-H).. Experimental description: Figure 4 legend: "IEM labeling of CBF-A in axons and synapses. Thin sections of adult mouse brain were immunostained with the anti-CBF-A antibody SAK22." M&M: "The guinea pig anti-CBF-A antibody SAK22 was designed against the peptide EEQPMETTGATEN located in the N terminus of both p37 and p42 CBF-A isoforms as previously described (Dean et al., 2002) and was purchased from Peptide Specialty Laboratories (Heidelberg, Germany)."

Annotated activities:
1. activity of Hnrnpab [PMID 21471000]
   occurs in: presynaptic cytosol (part of glutamatergic synapse (part of hippocampal formation)) [PMID 21471000]

Gene products: Hnrnpab